Biochemical pathways leading to resistance to small-molecule epidermal growth factor receptor (EGFR)-targeting drugs such as gefitinib and erlotinib in non-small-cell lung cancer (NSCLC)
Personalized Cancer Medicine: Molecular Diagnostics, Predictive biomarkers, and Drug Resistance. D Gonzalez de Castro, et al. Clin Pharmacol Ther. 2013 Mar;93(3):252-259. PMC3577635, F2

Biochemical pathways leading to resistance to small-molecule epidermal growth factor receptor (EGFR)-targeting drugs such as gefitinib and erlotinib in non-small-cell lung cancer (NSCLC). Simplified pathway diagram showing EGFR signaling through the RAS/MEK/ERK and PI3K/PDK1/AKT pathways, illustrating the points of mutation/amplification in EGFR TKI resistance, along with other mechanisms. The resistance mechanisms include the EGFR p.T790M gatekeeper mutation, amplification of EGFR p.T790M, MET amplification, PI3KCA mutation, and an at least two-fold increase in the expression of GAS6 and its receptor AXL. Incidence rates are given where known. The FAS/nuclear factor-κB (NF-κB) signaling arm downstream of the FAS death receptor has also been shown to be important in EGFR tyrosine kinase inhibitor resistance. In addition, epithelial-to-mesenchymal (EMT) transition changes, perhaps associated with increased activity of AXL, and transformation from the NSCLC to the small-cell lung cancer (SCLC) phenotype can lead to decreased responsiveness. The identification of various resistance mechanisms suggests that a range of clinically actionable therapies could be used to overcome the resistance. For more details, see text.

Possible Homo sapiens genes, matched automatically to the figure's text: GAS6, AXL, EGFR, PIK3CA, PDK1
